HOXD3: innate immunity interactions
Curated in InnateDB. Organism: Homo sapiens.

HOXD3 interacts with CREB1 (physical association; HOXD3 dna). chromatin immunoprecipitation array, lymphocyte, chronic myeloid leukemia cell line, PMID 18160048
LYL1 interacts with HOXD3 (physical association; HOXD3 dna). chromatin immunoprecipitation array, lymphocyte, chronic myeloid leukemia cell line, PMID 18160048